Pathway: malonyl-CoA biosynthesis
Organism: Methylococcus capsulatus (strain ATCC 33009 / NCIMB 11132 / Bath)

Class: Lipid metabolism

Sub-pathway: malonyl-CoA from acetyl-CoA
Step 1 of 1: Acetyl-coenzyme A carboxylase carboxyl transferase subunit alpha, gene accA (MCA1804), UniProt Q607F6, EC 2.1.3.15
  N(6)-carboxybiotinyl-L-lysyl-[protein] + acetyl-CoA = N(6)-biotinyl-L-lysyl-[protein] + malonyl-CoA [RHEA:54728]
  Location: Cytoplasm
  Evidence for the pathway: by sequence model
Step 1 of 1: Acetyl-coenzyme A carboxylase carboxyl transferase subunit beta, gene accD (MCA2493), UniProt Q604P5, EC 2.1.3.15
  N(6)-carboxybiotinyl-L-lysyl-[protein] + acetyl-CoA = N(6)-biotinyl-L-lysyl-[protein] + malonyl-CoA [RHEA:54728]
  Cofactors: Zn(2+)
  Location: Cytoplasm
  Evidence for the pathway: by sequence model
